Deazaflavin
KEGG compound C01800
Also called: 5-Deazaflavin

Properties
  Formula: C11H7N3O2
  Exact mass: 213.0538
  Mol weight: 213.19

Comment
  Generic compound
  coenzyme F420

Cross-references
  PubChem: 4926
  ChEBI: 4342
  NIKKAJI: J468.277G
